superpathway of D-glucarate and D-galactarate degradation

Organisms with evidence: Pseudomonas putida, Acinetobacter baylyi ADP1, Escherichia coli str. K-12 substr. MG1655, Pseudomonas simiae, Sulfurisphaera tokodaii, Methylorubrum extorquens AM1
Source: MetaCyc
The source copy stores no step order; order and directions below are inferred from shared metabolites.

Identifier: GLUCARGALACTSUPER-PWY
Synonyms: D-glucarate and D-galactarate catabolism super-pathway; aldarate catabolism
Sub-pathways: D-galactarate degradation I; D-glucarate degradation I
Linked pathways: 2-phospho-D-glycerate -> glycolysis I (from glucose 6-phosphate); pyruvate -> glycolysis I (from glucose 6-phosphate)
Expected taxonomic range: Bacteria

Reaction steps:
1. D-glucarate => 5-dehydro-4-deoxy-D-glucarate + H2O (EC 4.2.1.40; GLUCARDEHYDRA-RXN)
   enzyme: D-glucarate dehydratase [Pseudomonas putida], encoded by gudD (P42206); cofactors: Mg2+
   enzyme: D-glucarate dehydratase [Acinetobacter sp. ADP1], encoded by gudD (ACIAD0128)
   enzyme: D-glucarate dehydratase [Escherichia coli], encoded by gudD (b2787); cofactors: Mg2+; inhibited by galactarate, xylarohydroxamate (competitive), Co2+, Mn2+, D-idarate, 4-deoxy-D-glucarate (competitive), p-chloromercuriphenylsulfonate, L-tartrate; located in cytosol
2. galactarate => 5-dehydro-4-deoxy-D-glucarate + H2O (EC 4.2.1.42; GALACTARDEHYDRA-RXN)
   enzyme: D-galactarate dehydratase, gene not recorded
   enzyme: galactarate dehydratase [Escherichia coli], encoded by garD (b3128); cofactors: Fe2+; activated by 2-mercaptoethanol; inhibited by diphosphate, citrate, cacodylate, phosphate, potassium cyanide; located in cytosol
3. 5-dehydro-4-deoxy-D-glucarate <=> pyruvate + tartronate semialdehyde (EC 4.1.2.20; KDGALDOL-RXN)
   enzyme: α-dehydro-β-deoxy-D-glucarate aldolase [Escherichia coli], encoded by garL (b3126); cofactors: Mg2+; inhibited by hydrogen cyanide, 3-deoxy-α-D-manno-2-octulosonate (competitive), a hexuronate, diphosphate, 2-dehydro-3-deoxy-D-gluconate 6-phosphate (competitive), a hexaric acid, EDTA, fluoride, a pentaric acid, bromide, a tetrarate, ketodeoxyheptonate, D-glucarate, 2-keto-D-gluconate (competitive), chloride, nitrate, a xylarate, galactarate, a hexonic acid, acetate; located in cytosol
   follows step 1
4. tartronate semialdehyde + NAD(P)H + H+ => (R)-glycerate + NAD(P)+ (EC 1.1.1.60; TSA-REDUCT-RXN)
   enzyme: tartronate semialdehyde reductase [Escherichia coli], encoded by garR (b3125); located in cytosol
5. (R)-glycerate + ATP => H+ + 2-phospho-D-glycerate + ADP (EC 2.7.1.165; GKI-RXN)
   enzyme: glycerate 2-kinase [Escherichia coli], encoded by glxK (b0514), garK (b3124); located in cytosol
   enzyme: glycerate 2-kinase, gene not recorded; activated by ammonium (allosteric), K+ (allosteric)
   enzyme: glycerate 2-kinase [Pseudomonas simiae], encoded by PS417_13970 (A0A1N7UI49)
   enzyme: glycerate 2-kinase, gene not recorded
   enzyme: glycerate 2-kinase [Sulfolobus tokodaii], encoded by ST2037 (STK_20370); cofactors: Co2+
   enzyme: glycerate 2-kinase [Methylobacterium extorquens], encoded by gckA; located in cytosol

Genes (9): gudD, garD, garL, garR, glxK, PS417_13970, garK, ST2037, gckA
